Kinetic measurements of one enzymatic reaction
Arabidopsis thaliana: alpha-1,3-mannosyl-glycoprotein 2-beta-N-acetylglucosaminyltransferase (EC 2.4.1.101).
  - forward direction; rate law Michaelis-Menten; recombinant; pH 6.3, 37 °C; Km(Man-alpha1-6(Man-alpha1-3)Man-beta-1-O-octyl) 0.003 M, concentration(UDP-N-acetyl-D-glucosamine) 0.0001 M, concentration(Man-alpha1-6(Man-alpha1-3)Man-beta-1-O-octyl) 0 to 0.0005 M, specific enz. activity 1.5e-06 katal g^-1
Oryctolagus cuniculus: alpha-1,3-mannosyl-glycoprotein 2-beta-N-acetylglucosaminyltransferase (EC 2.4.1.101), MGAT1 (P27115). Source: Molecular basis of N-acetylglucosaminyltransferase I deficiency in Arabidopsis thaliana plants lacking complex N-glycans (PMID 15537386).
  - forward direction; rate law Michaelis-Menten; recombinant; pH 6.3, 37 °C; concentration(Man-alpha1-6(Man-alpha1-3)Man-beta-1-O-octyl) 0 to 0.0005 M, Km(Man-alpha1-6(Man-alpha1-3)Man-beta-1-O-octyl) 0.000784 ± 9.1e-05 M, concentration(UDP-N-acetyl-D-glucosamine) 0.0001 M

Reaction: UDP-N-acetyl-D-glucosamine + Man-alpha1-6(Man-alpha1-3)Man-beta-1-O-octyl <-> UDP + GlcNAc-beta(1-2)Man3-octyl (SABIO-RK)